Target: CTSZ
Organism: Homo sapiens
Identifier: Q9UBR2
Protein name: Cathepsin Z

Regulation collected from pathway and interaction resources:
- Binding partners, no direction known: KRTAP5-9 [HuRI, IntAct; PMID 21516116, 25416956, 31515488, 32296183]; MID2 [HuRI, IntAct; PMID 25416956, 32296183]; NOTCH2NLA [HuRI, IntAct; PMID 25416956, 31515488]

Intercellular roles and location: extracellular, intracellular, receptor